Pathway: bacteriochlorophyll biosynthesis (light-independent)
Organism: Rhodopseudomonas palustris (strain BisA53)

Class: Porphyrin-containing compound metabolism

Member: Light-independent protochlorophyllide reductase subunit B, gene bchB (RPE_1348), UniProt Q07RY4, EC 1.3.7.7
  chlorophyllide a + oxidized 2[4Fe-4S]-[ferredoxin] + 2 ADP + 2 phosphate = protochlorophyllide a + reduced 2[4Fe-4S]-[ferredoxin] + 2 ATP + 2 H2O [RHEA:28202]
  Cofactors: [4Fe-4S] cluster
  Evidence for the pathway: by sequence model
Member: Light-independent protochlorophyllide reductase iron-sulfur ATP-binding protein, gene bchL (RPE_1350), UniProt Q07RY2, EC 1.3.7.7
  chlorophyllide a + oxidized 2[4Fe-4S]-[ferredoxin] + 2 ADP + 2 phosphate = protochlorophyllide a + reduced 2[4Fe-4S]-[ferredoxin] + 2 ATP + 2 H2O [RHEA:28202]
  Cofactors: [4Fe-4S] cluster
  Function: Component of the dark-operative protochlorophyllide reductase (DPOR) that uses Mg-ATP and reduced ferredoxin to reduce ring D of protochlorophyllide (Pchlide) to form chlorophyllide a (Chlide). This reaction is light-independent. The L component serves as a unique electron donor to the NB-component of the complex, and binds Mg-ATP.
  Evidence for the pathway: by sequence model
Member: Light-independent protochlorophyllide reductase subunit N, gene bchN (RPE_1347), UniProt Q07RY5, EC 1.3.7.7
  chlorophyllide a + oxidized 2[4Fe-4S]-[ferredoxin] + 2 ADP + 2 phosphate = protochlorophyllide a + reduced 2[4Fe-4S]-[ferredoxin] + 2 ATP + 2 H2O [RHEA:28202]
  Cofactors: [4Fe-4S] cluster
  Function: Component of the dark-operative protochlorophyllide reductase (DPOR) that uses Mg-ATP and reduced ferredoxin to reduce ring D of protochlorophyllide (Pchlide) to form chlorophyllide a (Chlide). This reaction is light-independent. The NB-protein (BchN-BchB) is the catalytic component of the complex.
  Evidence for the pathway: by sequence model
